Pathway figure: Dynamical model for the basal ganglia-thalamo-cortical oscillatory activity and its implications in Parkinson’s disease
Paper: A dynamical model for the basal ganglia-thalamo-cortical oscillatory activity and its implications in Parkinson’s disease. Eva M. Navarro-López, et al. Cogn Neurodyn. 2021 Aug;15(4):693-720. PMC8286922, F1

Caption: Diagram for the connections of the neuronal structures considered in the BG-thalamo-cortical model. The proposed model integrates the direct, indirect and hyperdirect pathways of the BG, in addition to some internal regulatory connections. The figure highlights the dominant activation of the direct (light red) and indirect (blue) pathways of the basal ganglia. The direct pathway is dominant if the level of dopamine is high enough. On the contrary, if the dopamine level is reduced, the indirect pathway is dominant. The inhibitory populations are in dark grey and the excitatory populations are in light grey. The connections with circles are inhibitory, the sparks show excitatory connections and the triangles show the modulatory effect of the dopamine input. The dashed lines represent a reduced signal flow as a consequence of the dopamine regulation. (Color figure online)
